enabled by HFD1 Scer
GO-CAM causal activity model. Organism: Saccharomyces cerevisiae S288C.

Activities:
1. 4-hydroxybenzaldehyde dehydrogenase (NAD+) activity, enabled by HFD1 [mutant phenotype: PMID 33862086]
   part of: ubiquinone biosynthetic process [PMID 33862086]

Gene products: HFD1